diphenyl ethers degradation (MetaCyc pathway; reactions matched in BKMS-react)

1. diphenyl ether + dioxygen + NADPH + H+ = (1S,2S)-3-phenoxycyclohexa-3,5-diene-1,2-diol + NADP+
   enzyme: biphenyl 2,3-dioxygenase (EC 1.14.12.18)
   note: natural substrates
   ids: MetaCyc RXN-17339
2. diphenyl ether 2,3-diol + dioxygen = (2Z,4E)-2-hydroxy-6-oxo-6-phenoxyhexa-2,4-dienoate + H+
   enzyme: biphenyl-2,3-diol 1,2-dioxygenase (EC 1.13.11.39)
   note: natural substrates
   ids: MetaCyc RXN-17343
3. (1S,2S)-3-phenoxycyclohexa-3,5-diene-1,2-diol + NAD+ = diphenyl ether 2,3-diol + NADH + H+
   enzyme: cis-2,3-dihydrobiphenyl-2,3-diol dehydrogenase (EC 1.3.1.56)
   note: natural substrates
   ids: MetaCyc RXN-17340
4. (2Z,4E)-2-hydroxy-6-oxo-6-phenoxyhexa-2,4-dienoate = 2-pyrone-6-carboxylate + phenol
   enzyme: no enzyme assigned
   note: natural substrates
   ids: MetaCyc RXN-17338
Gene names in square brackets are Swiss-Prot proteins with that EC number.